A microbial biodegradation pathway
The following methionine catabolism pathway is widespread. The enzyme from Pseudomonas putida has been purified and characterized. One product of the enzyme reaction, methanethiol, is sufficiently volatile to be significantly lost to the biological system by the organism generating it. Its further metabolism is often carried out by other bacteria. For example, it might be further methylated to dimethyl sulfide, as in the Dimethyl Sulfoxide & Organosulfide Cycle Map.
The following threonine catabolism pathway is initiated by threonine dehydratase which has been cloned and sequenced from Escherichia coli (Datta et al, 1987). The enzyme is induced anaerobically and catalyzes the transformation of L-threonine to ammonia and 2-ketobutyrate. The latter may be further converted into propionyl-CoA and formate by 2-ketobutyrate formate-lyase which is also found in Escherichia coli, as described by Hesslinger et al (1998).
Organisms known to start this pathway: Escherichia coli; Pseudomonas putida.

Reactions in order from the starting compound:
1. Methionine (CSCC[C@H](N)C([O-])=O) + H2O => Methanethiol (CS) + 2-Oxobutanoate (CCC(=O)C([O-])=O) + NH4+; catalysed by methionine gamma lyase (EC 4.4.1.11); via [2-Ammoniobut-2-enoate]; reference: Johnston M, Jankowski D, Marcotte P, Tanaka H, Esaki N, Soda K, Walsh C. Biochemistry (1979) 18(21): 4690-701.
2. L-Threonine (C[C@@H](O)[C@H](N)C([O-])=O) => 2-Oxobutanoate (CCC(=O)C([O-])=O) + NH3; catalysed by threonine dehydratase (EC 4.3.1.19); reference: Hesslinger C, Fairhurst SA, Sawers G. Mol Microbiol (1998) 27(2): 477-92.

Text map:
                 Methionine               L-Threonine
             Pseudomonas putida        Escherichia coli
                     |                         |
                     |                         |
                     | methionine              | L-threonine
                     | gamma-lyase             | dehydratase
                     |                         |
                     v                         |
       Methanethiol  +  2-ketobutyrate <-------+
             |                 |
             |                 |
             |                 |
             |                 |
             |                 |
             v                 v
           to the           to the
       DMSO Pathway   1-Aminocyclopropane-
                      1-carboxylate Pathway

Pathway: Methionine and Threonine (EAWAG-BBD).